autoinducer-2 ABC transporter

Organism: Escherichia coli str. K-12 substr. DH10B

Subunits
Autoinducer 2 import system permease protein lsrC (lsrC, UniProt B1XEA2). Involved in transporter activity. Part of the ABC transporter complex lsrABCD involved in autoinducer 2 (AI-2) import. Probably responsible for the translocation of the substrate across the membrane.
Autoinducer 2 import system permease protein lsrD (lsrD, UniProt P0AFS1). Involved in transporter activity. Part of the ABC transporter complex lsrABCD involved in autoinducer 2 (AI-2) import. Probably responsible for the translocation of the substrate across the membrane (Probable).
Autoinducer-2 ABC transporter - periplasmic binding protein B (lsrB, UniProt P76142). Part of the ABC transporter complex LsrABCD involved in autoinducer 2 (AI-2) import. Binds AI-2 and delivers it to the LsrC and LsrD permeases (Probable).
AI-2 ABC transporter - ATP binding subunit A (lsrA, UniProt P77257), 2 copies, EC 3.6.3.-. Part of the ABC transporter complex LsrABCD involved in autoinducer 2 (AI-2) import. Responsible for energy coupling to the transport system (Probable). This protein is essential for aerobic growth.

Transport
(2R,4S)-2-methyl-2,3,3,4-tetrahydroxytetrahydrofuran [Extracellular Space] + Phosphoribosyl-ATP [Cytosol] + Water [Cytosol] => (2R,4S)-2-methyl-2,3,3,4-tetrahydroxytetrahydrofuran [Cytosol] + Adenosine diphosphate [Cytosol] + Hydrogen Ion [Cytosol] + Pyrophosphate [Cytosol]; enzyme in Inner Membrane